Organism: Homo sapiens

Ligands in cell-cell communication lists:
1. Glycerol: listed by MetaLinksDB; metabolite binding; score 545
2. Sulfate: listed by MetaLinksDB; metabolite binding; score 545

Receptor: ADGRF1
Protein name: Adhesion G protein-coupled receptor F1